4-Bromo-3,5-cyclohexadiene-1,2-dione
KEGG compound C14846
Also called: 4-Bromo-1,2-benzoquinone

[Properties]
* Formula: C6H3BrO2
* Exact mass: 185.9316
* Mol weight: 186.99

[Reactions]
* 4-Bromocatechol <=> 4-Bromo-3,5-cyclohexadiene-1,2-dione (R07077)

[Pathways]
* Metabolism of xenobiotics by cytochrome P450 (map00980)

[Cross-references]
* PubChem: 17395844
* NIKKAJI: J1.591.166B
